Pathway: lipoprotein biosynthesis (diacylglyceryl transfer)
Organism: Mycobacterium leprae (strain TN)

Class: Protein modification

Member: Phosphatidylglycerol--prolipoprotein diacylglyceryl transferase, gene lgt (ML1274), UniProt Q9CC52, EC 2.5.1.145
  L-cysteinyl-[prolipoprotein] + a 1,2-diacyl-sn-glycero-3-phospho-(1'-sn-glycerol) = an S-1,2-diacyl-sn-glyceryl-L-cysteinyl-[prolipoprotein] + sn-glycerol 1-phosphate + H(+) [RHEA:56712]
  Location: Cell membrane; Multi-pass membrane protein
  Evidence for the pathway: by sequence model
